OR8U8: pathway-derived functional interactions
Reactome functional interaction network. Organism: Homo sapiens.

- OR8U8 is functionally linked, without direction, to [same complex, shared input] GNAL, GNB1, GNG13.